EC 1.14.13.22: cyclohexanone monooxygenase (BRENDA) (part 4 of 5)

Protein in Rhodococcus sp.: Q6RXW1, chnB (Q84H73), chnB (Q84H76) (Q6RXW1: gene chnB) [Kim 2008]
Natural substrates and products in Rhodococcus sp.: cyclohexanone + NADPH + H+ + O2 -> epsilon-caprolactone + NADP+ + H2O [Kim 2008]
Substrates and products in Rhodococcus sp.: 1,2-cyclohexandione + NADPH + H+ + O2 -> ? + NADP+ + H2O (2% of the activity with cyclohexanone) [Kim 2008]; 1,2-cyclohexandione + NADPH + H+ + O2 -> ? + NADP+ + H2O (24% of the activity with cyclohexanone) [Kim 2008]; 1,3-cyclohexandione + NADPH + H+ + O2 -> ? + NADP+ + H2O (4% of the activity with cyclohexanone) [Kim 2008]; 1,4-cyclohexandione + NADPH + H+ + O2 -> ? + NADP+ + H2O (164% of the activity with cyclohexanone) [Kim 2008]; 1,4-cyclohexandione + NADPH + H+ + O2 -> ? + NADP+ + H2O (90% of the activity with cyclohexanone) [Kim 2008]; 2-methyl-cyclohexanone + NADPH + H+ + O2 -> 1-oxa-2-oxo-3-methyl-cycloheptane + NADP+ + H2O (85% of the activity with cyclohexanone) [Kim 2008]; 2-methyl-cyclohexanone + NADPH + H+ + O2 -> 1-oxa-2-oxo-3-methyl-cycloheptane + NADP+ + H2O (best substrate, 130% of the activity with cyclohexanone) [Kim 2008]; 2-methyl-cyclohexanone + NADPH + H+ + O2 -> 1-oxa-2-oxo-3-methylcycloheptane + NADP+ + H2O (159% of the activity with cyclohexanone) [Kim 2008]; 2-methyl-cyclopentanone + NADPH + H+ + O2 -> 1-oxa-2-oxo-3-methyl-cyclohexane + NADP+ + H2O (81% of the activity with cyclohexanone) [Kim 2008]; 2-methyl-cyclopentanone + NADPH + H+ + O2 -> 1-oxa-2-oxo-3-methyl-cyclohexane + NADP+ + H2O (best substrate, 172% of the activity with cyclohexanone) [Kim 2008]; 2-methyl-cyclopentanone + NADPH + H+ + O2 -> 1-oxa-2-oxo-3-methylcyclohexane + NADP+ + H2O (92% of the activity with cyclohexanone) [Kim 2008]; cyclobutanone + NADPH + H+ + O2 -> 1-oxa-2-oxo-cyclopentane + NADP+ + H2O (3% of the activity with cyclohexanone) [Kim 2008]; cyclobutanone + NADPH + H+ + O2 -> 1-oxa-2-oxo-cyclopentane + NADP+ + H2O (4% of the activity with cyclohexanone) [Kim 2008]; cyclobutanone + NADPH + H+ + O2 -> dihydrofuran-2(3H)-one + NADP+ + H2O (65% of the activity with cyclohexanone) [Kim 2008]; cyclodecanone + NADPH + H+ + O2 -> 1-oxa-2-oxo-cycloundecane + NADP+ + H2O (2% of the activity with cyclohexanone) [Kim 2008]; cyclodecanone + NADPH + H+ + O2 -> 1-oxa-2-oxo-cycloundecane + NADP+ + H2O (6% of the activity with cyclohexanone) [Kim 2008]; cycloheptanone + NADPH + H+ + O2 -> 1-oxa-2-oxo-cyclooctane + NADP+ + H2O (166% of the activity with cyclohexanone) [Kim 2008]; cycloheptanone + NADPH + H+ + O2 -> 1-oxa-2-oxo-cyclooctane + NADP+ + H2O (73% of the activity with cyclohexanone) [Kim 2008]; cycloheptanone + NADPH + H+ + O2 -> 1-oxa-2-oxo-cyclooctane + NADP+ + H2O (90% of the activity with cyclohexanone) [Kim 2008]
Substrates and products in Rhodococcus sp.: cyclohexanone + NADPH + H+ + O2 -> epsilon-caprolactone + NADP+ + H2O (an asymmetric Baeyer-Villiger biooxidation, overview) [Kim 2008]; cyclohexanone + NADPH + H+ + O2 -> epsilon-caprolactone + NADP+ + H2O (best substrate, an asymmetric Baeyer-Villiger biooxidation, overview) [Kim 2008]; cyclooctanone + NADPH + H+ + O2 -> 1-oxa-2-oxo-cyclononane + NADP+ + H2O (17% of the activity with cyclohexanone) [Kim 2008]; cyclooctanone + NADPH + H+ + O2 -> 1-oxa-2-oxo-cyclononane + NADP+ + H2O (23% of the activity with cyclohexanone) [Kim 2008]; cyclooctanone + NADPH + H+ + O2 -> 1-oxa-2-oxo-cyclononane + NADP+ + H2O (4% of the activity with cyclohexanone) [Kim 2008]; cyclopentanone + NADPH + H+ + O2 -> 1-oxa-2-oxo-cyclohexane + NADP+ + H2O (37% of the activity with cyclohexanone) [Kim 2008]; cyclopentanone + NADPH + H+ + O2 -> 1-oxa-2-oxo-cyclohexane + NADP+ + H2O (48% of the activity with cyclohexanone) [Kim 2008]; cyclopentanone + NADPH + H+ + O2 -> 1-oxa-2-oxo-cyclohexane + NADP+ + H2O (65% of the activity with cyclohexanone) [Kim 2008]; no activity with 1,2-cyclohexandione [Kim 2008]; no activity with 1,3-cyclohexandione [Kim 2008]; no activity with cyclodecanone [Kim 2008]
Cofactors in Rhodococcus sp.: NADPH [Kim 2008]
Names used in Rhodococcus sp.: CHMO [Kim 2008]

Protein in Acidovorax sp. CHX100: A0A2D0WG32 [Karande 2017, Bretschneider 2021]
Substrates and products in Acidovorax sp. CHX100: 3,3,5-trimethylcyclohexanone + NADPH + O2 + H+ -> 4,6,6-trimethyloxepan-2-one + 4,4,6-trimethyloxepan-2-one + NADP+ + H2O (90% conversion efficincy, purified enzyme) [Bretschneider 2021]; 4-ethylcyclohexanone + NADPH + O2 + H+ -> (5S)-5-ethyloxepan-2-one + NADP+ + H2O (95% conversion efficincy, purified enzyme) [Bretschneider 2021]; 4-methylcyclohexanone + NADPH + O2 + H+ -> (5S)-5-methyloxepan-2-one + NADP+ + H2O (70% conversion efficincy, purified enzyme) [Bretschneider 2021]; beta-tetralonne + NADPH + H+ + O2 -> ? + NADP+ + H2O (25% conversion efficincy, purified enzyme) [Bretschneider 2021]; cyclohexanone + NADPH + H+ + O2 -> hexano-6-lactone + NADP+ + H2O (100% conversion efficincy, purified enzyme) [Bretschneider 2021]; cyclopentanone + NADPH + H+ + O2 -> 1-oxa-2-oxo-cyclohexane + NADP+ + H2O (100% conversion efficincy, purified enzyme) [Bretschneider 2021]; methyl phenyl sulfoxide + NADPH + H+ + O2 -> ? + NADP+ + H2O (55% conversion efficincy, purified enzyme) [Bretschneider 2021]
KM in Acidovorax sp. CHX100: 0.0022 mM for O2 (purified enzyme, pH not specified in the publication, temperature not specified in the publication) [Bretschneider 2021]; 0.054 mM for O2 (suspended cells, pH not specified in the publication, temperature not specified in the publication) [Bretschneider 2021]; 0.178 mM for cyclohexanone (purified enzyme, pH not specified in the publication, temperature not specified in the publication) [Bretschneider 2021]; 0.316 mM for cyclohexanone (suspended cells, pH not specified in the publication, temperature not specified in the publication) [Bretschneider 2021]; 0.372 mM for NADPH (purified enzyme, pH not specified in the publication, temperature not specified in the publication) [Bretschneider 2021]; 1.648 mM for cyclohexanone (biofilm, pH not specified in the publication, temperature not specified in the publication) [Bretschneider 2021]
kcat in Acidovorax sp. CHX100: 0.24 s-1 for cyclohexanone (biofilm, pH not specified in the publication, temperature not specified in the publication) [Bretschneider 2021]; 1.11 s-1 for O2 (purified enzyme, pH not specified in the publication, temperature not specified in the publication) [Bretschneider 2021]; 1.16 s-1 for cyclohexanone (purified enzyme, pH not specified in the publication, temperature not specified in the publication) [Bretschneider 2021]; 1.17 s-1 for NADPH (purified enzyme, pH not specified in the publication, temperature not specified in the publication) [Bretschneider 2021]; 1.31 s-1 for O2 (suspended cells, pH not specified in the publication, temperature not specified in the publication) [Bretschneider 2021]; 1.5 s-1 for cyclohexanone (suspended cells, pH not specified in the publication, temperature not specified in the publication) [Bretschneider 2021]
kcat/KM in Acidovorax sp. CHX100: 0.15 mM-1 s-1 for cyclohexanone (biofilm, pH not specified in the publication, temperature not specified in the publication) [Bretschneider 2021]; 0.28 mM-1 s-1 for O2 (suspended cells, pH not specified in the publication, temperature not specified in the publication) [Bretschneider 2021]; 3.16 mM-1 s-1 for NADPH (purified enzyme, pH not specified in the publication, temperature not specified in the publication) [Bretschneider 2021]; 4.75 mM-1 s-1 for cyclohexanone (suspended cells, pH not specified in the publication, temperature not specified in the publication) [Bretschneider 2021]; 5.79 mM-1 s-1 for O2 (purified enzyme, pH not specified in the publication, temperature not specified in the publication) [Bretschneider 2021]; 6.54 mM-1 s-1 for cyclohexanone (purified enzyme, pH not specified in the publication, temperature not specified in the publication) [Bretschneider 2021]
Cloning in Acidovorax sp. CHX100: expression in Pseudomonas taiwanensis VLB120 [Karande 2017]
Application in Acidovorax sp. CHX100: synthesis (synthesis od lactones from cycloalkanes. A heterologous pathway comprising enzymes with compatible kinetics is designed in Pseudomonas taiwanensis VLB120 enabling in-vivo cascade for synthesizing lactones from cycloalkanes. The respective pathway includes cytochrome P450 monooxygenase (CHX), cyclohexanol dehydrogenase (CDH), and cyclohexanone monooxygenase (CHXON) from Acidovorax sp. CHX100. Resting cells of the recombinant host Pseudomonas taiwanensis VLB120 convert cyclohexane, cyclohexanol, and cyclohexanone to epsilon-caprolactone at 22, 80-100, and 170 U/g cell dry weight, respectively. Cyclohexane (5 mM) is completely converted with a selectivity of 65% for epsilon-caprolactone formation in 2 h without accumulation of intermediate products) [Karande 2017]; synthesis (synthesis of lactones from cycloalkanes in Pseudomonas taiwanensis VLB120. The pathway includes cytochrome P450 monooxygenase, cyclohexanol dehydrogenase, and cyclohexanone monooxygenase from Acidovorax sp. CHX100. Recombinant P. taiwanensis converts cyclohexane, cyclohexanol, and cyclohexanone to epsilon-caprolactone at 22, 80-100, and 170 U/gCDW, respectively. Cyclohexane (5 mM) is completely converted with a selectivity of 65% for epsilon-caprolactone formation in 2 hr without accumulation of intermediate products. Analogous lactones can be obtained from cyclooctane and cyclodecane) [Karande 2017]; synthesis (analysis of conversion kinetics for isolated enzyme, suspended whole cells, and biofilms, the latter two based on recombinant CHMO-containing P. taiwanensis VLB120. Biofilms show less favorable values for KS (9.3fold higher) and kcat (4.8fold lower) compared with corresponding KM and kcat values of isolated CHMO, but a favorable KI for cyclohexanone (5.3fold higher). Suspended cells show only 1.8fold higher KS, but 1.3- and 4.2fold higher kcat and KI values than isolated CHMO) [Bretschneider 2021]
Names used in Acidovorax sp. CHX100: CHXON [Karande 2017]

Protein in Acinetobacter calcoaceticus NCIMB 9871: NCIMB 9871 [Zambianchi 2004, Colonna 2004, Colonna 2003, Doo 2009]; studied in [Ottolina 2005, Lee 2007, Bucko 2011, Romero 2016]
Natural substrates and products in Acinetobacter calcoaceticus NCIMB 9871: cyclohexanone + NADPH + O2 -> hexano-6-lactone + NADP+ + H2O [Zambianchi 2004, Colonna 2003]; cyclohexanone + NADPH + O2 -> epsilon-caprolactone + NADP+ + H2O [Colonna 2004]; cyclohexanone + NADPH + H+ + O2 -> epsilon-caprolactone + NADP+ + H2O [Lee 2007]; cyclohexanone + NADPH + H+ + O2 -> hexano-6-lactone + NADP+ + H2O [Doo 2009]
Substrates and products in Acinetobacter calcoaceticus NCIMB 9871: 1,3-dithiane + NADPH + O2 -> (R)-1,3-dithiane-1-oxide + NADP+ + H2O [Zambianchi 2004]; cyclohexanone + NADPH + O2 -> hexano-6-lactone + NADP+ + H2O [Colonna 2004]; also catalyze the oxidation of several more secondary amines [Colonna 2004]; N-methylbenzylamine + NADPH + O2 -> N-benzyl-N-methylhydroxylamine + NADP+ + H2O [Colonna 2004, Colonna 2003]; can catalyze the asymmetric sulfoxidation of numerous alkyl aryl sulfides, dialkyl sulfides, 1,3-dithioacetals, organic cyclic sulfites, and the oxidation alkyl aryl amines [Colonna 2003]; (1aS,4aS,8aS)-8a-methylhexahydronaphthalene-1,6-dione + NADPH + O2 -> (5aR,9aS)-9a-methylhexahydrobenzo[b]oxepine-2,7-dione + NADP+ + H2O (WielandÂMiescher ketone, no activity with the (1aR,4aR,8aR)-stereoisomer, stereoselective formation of the cis-(5aR,9aS)-isomer) [Ottolina 2005]; (4aR,8aS)-8a-methylhexahydronaphthalene-1,6(2H,5H)-dione + NADPH + O2 -> (5aR,9aS)-9a-methylhexahydrobenzo[b]oxepine-2,7-dione + (4aS,6S,8aR)-6-hydroxy-8a-methyloctahydronaphthalen-1-one + NADP+ + H2O [Ottolina 2005]; 4a-methyltetrahydro-1aH-naphtho[1,8a-b]oxirene-2,5(3H,6H)-dione + NADPH + O2 -> (1R,3S,7S)-7-methyl-2,8-dioxatricyclo[5.5.0.01,3]dodecane-4,9-dione + NADP+ + H2O (product: enantiopure product) [Ottolina 2005]; BaeyerÂVilliger oxidation of racemic bicyclic diketones such as the WielandÂMiescher and the HajosÂParrish diketones and of some of their derivatives to the correspondent lactones in a highly regio- and enantioselective manner, overview [Ottolina 2005]; (2R,6S)-2,6-dimethylcyclohexanone + NADPH + O2 + H+ -> (3R,7S)-3,7-dimethyloxepan-2-one + NADP+ + H2O (product: 90% conversion at 20 h, 99% enantiomeric excess) [Doo 2009]; (3R)-3-(1-methylethenyl)cyclohexanone + NADPH + O2 + H+ -> (6S)-6-(1-methylethenyl)oxepan-2-one + NADP+ + H2O (product: 99% regioselectivity) [Doo 2009]; 1,4-dioxaspiro[4.5]decan-8-one + NADPH + O2 + H+ -> 1,4,8-trioxaspiro[4.6]undecan-9-one + NADP+ + H2O (product: 80% conversion at 20 h) [Doo 2009]; 2,2,6-trimethylcyclohexanone + NADPH + O2 + H+ -> 3,7,7-trimethyloxepan-2-one + NADP+ + H2O (product: 66% conversion at 20 h) [Doo 2009]; bicyclo[3.2.0]hept-2-en-6-one + NADPH + H+ + O2 -> (1R,5S)-3-oxabicyclo-[3.3.0]oct-6-en-3-one + (1S,5R)-2-oxabicyclo-[3.3.0]oct-6-en-3-one + NADP+ + H2O [Bucko 2011]; 2-butanone + NADPH + H+ + O2 -> ethyl acetate + NADP+ + H2O (the ratio between the products methyl propanoate and ethyl acetate was found to be about 3:7 in the absence of any cosolvent) [Romero 2016]
Substrates and products in Acinetobacter calcoaceticus NCIMB 9871: bicyclo[3.2.0]hept-2-en-6-one + NADPH + H+ + O2 -> ? [Romero 2016]; cyclohexanone + NADPH + H+ + O2 -> hexano-6-lactone + NADP+ + H2O [Romero 2016]; cyclopentanone + NADPH + H+ + O2 -> ? [Romero 2016]; thioanisole + NADPH + H+ + O2 -> ? [Romero 2016]

Protein in Exophiala jeanselmei: inducible by cyclohexanone [Hasegawa 2000]
Substrates and products in Exophiala jeanselmei: cyclobutanone + NADPH + O2 -> 1-oxa-2-oxo-cyclopentane + NADP+ + H2O [Hasegawa 2000]; cyclodecanone + NADPH + O2 -> 1-oxa-2-oxocycloendecane + NADP+ + H2O (low activity) [Hasegawa 2000]; cycloheptanone + NADPH + O2 -> 1-oxa-2-oxo-cyclooctane + NADP+ + H2O [Hasegawa 2000]; cyclohexanone + NADPH + O2 -> 6-hexanolide + NADP+ + H2O (product: product: epsilon-caprolactone i.e. 1-oxa-2-oxocycloheptane) [Hasegawa 2000]; cyclooctanone + NADPH + O2 -> 1-oxa-2-oxo-cyclononane + NADP+ + H2O [Hasegawa 2000]; cyclopentanone + NADPH + O2 -> 1-oxa-2-oxo-cyclohexane + NADP+ + H2O [Hasegawa 2000]
Cofactors in Exophiala jeanselmei: FAD (binding motif, comparison of N-terminal amino acid sequences of several species) [Hasegawa 2000]; NADPH [Hasegawa 2000]
Inhibitors (-) in Exophiala jeanselmei: 5,5'-dithiobis(2-nitrobenzoate) (completely) [Hasegawa 2000]; Cu2+ (completely) [Hasegawa 2000]; Quinacrine [Hasegawa 2000]; Quinine [Hasegawa 2000]
KM in Exophiala jeanselmei: 0.00048 mM for cyclohexanone [Hasegawa 2000]; 0.0142 mM for NADPH [Hasegawa 2000]
Specific activity in Exophiala jeanselmei: 678 µmol/min/mg (purified enzyme) [Hasegawa 2000]
Subunits in Exophiala jeanselmei: monomer (1 * 74000, SDS-PAGE) [Hasegawa 2000]
Molecular weight in Exophiala jeanselmei: 74000 Da (gel filtration) [Hasegawa 2000]
pH optimum in Exophiala jeanselmei: 8 [Hasegawa 2000]
pH range in Exophiala jeanselmei: 5.5-10.5 (no activity below pH 5.5 and above pH 10.5 at 30°C) [Hasegawa 2000]
Temperature optimum in Exophiala jeanselmei: 30 °C (assay at) [Hasegawa 2000]
pH stability in Exophiala jeanselmei: 7-8 (stable) [Hasegawa 2000]
Names used in Exophiala jeanselmei: CHMO [Hasegawa 2000]

Protein in Escherichia coli: studied in [Kayser 2006]
Natural substrates and products in Escherichia coli: cyclohexanone + NADPH + O2 -> hexano-6-lactone + NADP+ + H2O [Kayser 2006]
Substrates and products in Escherichia coli: 4-allyl-cyclohexanone + NADPH + O2 -> 4-allyl-hexano-6-lactone + NADP+ + H2O [Kayser 2006]; 4-bromocyclohexanone + NADPH + O2 -> 4-bromo-hexano-6-lactone + NADP+ + H2O [Kayser 2006]; 4-chlorocyclohexanone + NADPH + O2 -> 4-chloro-hexano-6-lactone + NADP+ + H2O [Kayser 2006]; 4-ethoxy-cyclohexanone + NADPH + O2 -> 4-ethoxy-hexano-6-lactone + NADP+ + H2O [Kayser 2006]; 4-ethyl-cyclohexanone + NADPH + O2 -> 4-ethyl-hexano-6-lactone + NADP+ + H2O [Kayser 2006]; 4-hydroxy-cyclohexanone + NADPH + O2 -> 4-hydroxy-hexano-6-lactone + NADP+ + H2O (low enantioselectivity) [Kayser 2006]; 4-iodocyclohexanone + NADPH + O2 -> 4-iodo-hexano-6-lactone + NADP+ + H2O [Kayser 2006]; 4-methoxy-cyclohexanone + NADPH + O2 -> 4-methoxy-hexano-6-lactone + NADP+ + H2O [Kayser 2006]; 4-methyl-cyclohexanone + NADPH + O2 -> 4-methyl-hexano-6-lactone + NADP+ + H2O [Kayser 2006]; 4-n-propyl-cyclohexanone + NADPH + O2 -> 4-n-propyl-hexano-6-lactone + NADP+ + H2O [Kayser 2006]; substrate specificity and enantioselectivity, overview, the enzyme catalyzes the Baeyer-Villiger oxidations of prochiral 4-substituted ketones, e.g. 4,4-disubstituted cyclohexanones, to the corresponding lactones, configuration of lactone products, 4-tert-butylcyclohexanone is a poor substrate for wild-type and mutant enzymes, no activity with 4-hydroxy-4-phenylcyclohexanone of wild-type enzyme and mutant F432S, 4-tert-butylcyclohexanone is a poor substrate [Kayser 2006]
Cofactors in Escherichia coli: NADPH [Kayser 2006]
Variants in Escherichia coli: D41N/F505Y (site-directed mutagenesis, the mutant shows altered substrate specificity and enantioselectivity compared to the wild-type enzyme) [Kayser 2006]; F432I (site-directed mutagenesis, the mutant shows altered substrate specificity and enantioselectivity compared to the wild-type enzyme) [Kayser 2006]; F432S (site-directed mutagenesis, the mutant shows increased substrate specificity and enantioselectivity compared to the wild-type enzyme) [Kayser 2006]; L143F (site-directed mutagenesis, the mutant shows altered substrate specificity and enantioselectivity compared to the wild-type enzyme) [Kayser 2006]
Subunits in Escherichia coli: sequence alignment, and structure modelling and comparison to cyclopentanone monooxygenase, EC 1.14.13.16, structure-function analysis [Kayser 2006]
Cloning in Escherichia coli: overexpression of wild-type and mutants in strains BL121(DE3) and JM109 [Kayser 2006]
Names used in Escherichia coli: CHMO [Kayser 2006]

Protein in Polaromonas sp.: Q11Z78 [Alexander 2012]
Substrates and products in Polaromonas sp.: (2R)-2-ethylcyclohexanone + NADPH + H+ + O2 -> (7S)-7-ethyloxepan-2-one + NADP+ + H2O (92% conversion, 30% enantiomeric excess, (-)-product) [Alexander 2012]; (2S)-2-(prop-2-en-1-yl)cyclohexanone + NADPH + H+ + O2 -> (7R)-7-(prop-2-en-1-yl)oxepan-2-one + NADP+ + H2O (75% conversion, 99% enantiomeric excess, (-)-product) [Alexander 2012]; 3,5-dimethylcyclohexanone + NADPH + H+ + O2 -> 4,6-dimethyloxepan-2-one + NADP+ + H2O (less than 50% conversion, 90% enantiomeric excess, (-)-product) [Alexander 2012]; 3-(1,3-benzodioxol-5-yl)cyclobutanone + NADPH + H+ + O2 -> 4-(1,3-benzodioxol-5-yl)dihydrofuran-2(3H)-one + NADP+ + H2O (more than 90% conversion,36% enantiomeric excess, (+)-product) [Alexander 2012]; 3-(3,4,5-trimethoxyphenyl)cyclobutanone + NADPH + H+ + O2 -> 4-(3,4,5-trimethoxyphenyl)dihydrofuran-2(3H)-one + NADP+ + H2O (less than 50% conversion, 96% enantiomeric excess, (-)-product) [Alexander 2012]; 4,4-dimethylcyclohexanone + NADPH + H+ + O2 -> 5,5-dimethyloxepan-2-one + NADP+ + H2O (50-90% conversion) [Alexander 2012]; 4-phenylcyclohexanone + NADPH + H+ + O2 -> 5-phenyloxepan-2-one + NADP+ + H2O (less than 50% conversion, 97% enantiomeric excess, (-)-product) [Alexander 2012]; ethyl 4-oxocyclohexanecarboxylate + NADPH + H+ + O2 -> ethyl 7-oxooxepane-4-carboxylate + NADP+ + H2O (less than 50% conversion, 98% enantiomeric excess, (-)-product) [Alexander 2012]; enzyme shows excellent stereodiscrimination of 2-substituted cyclic ketones. The expression system exhibits no activity with ethene or cis-1,2-dichloroethene as substrates under the tested conditions [Alexander 2012]
Cloning in Polaromonas sp.: expression in Escherichia coli [Alexander 2012]
Names used in Polaromonas sp.: Bpro_556 (locus name) [Alexander 2012]

Protein in Nocardia sp. / Pseudomonas aeruginosa: studied in [Walsh 1983]
Reaction and mechanism in Nocardia sp. / Pseudomonas aeruginosa: cyclohexanone + NADPH + H+ + O2 = hexano-6-lactone + NADP+ + H2O (mechanistic study) [Walsh 1983]
Substrates and products in Nocardia sp. / Pseudomonas aeruginosa: 2-hydroxycyclohexanone + NADPH + O2 -> 1-oxa-2-oxo-3-hydroxycycloheptane + NADP+ + H2O [Walsh 1983]; 2-methylcyclohexanone + NADPH + O2 -> 1-oxa-2-oxo-3-methylcycloheptane + NADP+ + H2O [Walsh 1983]; cyclobutanone + NADPH + O2 -> 1-oxa-2-oxo-cyclopentane + NADP+ + H2O [Walsh 1983]; cycloheptanone + NADPH + O2 -> 1-oxa-2-oxo-cyclooctane + NADP+ + H2O [Walsh 1983]; cyclooctanone + NADPH + O2 -> 1-oxa-2-oxo-cyclononane + NADP+ + H2O [Walsh 1983]; cyclopentanone + NADPH + O2 -> 1-oxa-2-oxo-cyclohexane + NADP+ + H2O [Walsh 1983]
Cofactors in Nocardia sp. / Pseudomonas aeruginosa: FAD [Walsh 1983]; NADPH [Walsh 1983]

Protein in Rhodococcus ruber: F5CEP3 [Brzostowicz 2003]
Natural substrates and products in Rhodococcus ruber: cyclohexanone + NADPH + O2 -> epsilon-caprolactone + NADP+ + H2O (initial step of the degradation of cyclohexanone to adipic acid) [Brzostowicz 2003]
Substrates and products in Rhodococcus ruber: cyclohexanone + NADPH + O2 -> hexano-6-lactone + NADP+ + H2O [Brzostowicz 2003]; also oxidizes a large variety of cyclic and linear ketones [Brzostowicz 2003]
Cofactors in Rhodococcus ruber: flavin [Brzostowicz 2003]; NADPH [Brzostowicz 2003]
Specific activity in Rhodococcus ruber: 3.75 µmol/min/mg (with cyclohexanone as substrate, pH 7.5) [Brzostowicz 2003]
Cloning in Rhodococcus ruber: expressed as His-tag fusion protein in Escherichia coli [Brzostowicz 2003]
Purification in Rhodococcus ruber: recombinant enzyme using His-tag [Brzostowicz 2003]
Names used in Rhodococcus ruber: ChnB [Brzostowicz 2003]

Protein in Arthrobacter sp. BP2: chnB (Q84H88) [Brzostowicz 2003]; chnB (Q84H88) (gene chnB) [Kim 2008]
Natural substrates and products in Arthrobacter sp. BP2: cyclohexanone + NADPH + O2 -> hexano-6-lactone + NADP+ + H2O [Brzostowicz 2003]; cyclohexanone + NADPH + H+ + O2 -> epsilon-caprolactone + NADP+ + H2O [Kim 2008]
Substrates and products in Arthrobacter sp. BP2: also oxidizes a large variety of cyclic and linear ketones [Brzostowicz 2003]; 1,2-cyclohexandione + NADPH + H+ + O2 -> ? + NADP+ + H2O (7% of the activity with cyclohexanone) [Kim 2008]; 1,3-cyclohexandione + NADPH + H+ + O2 -> ? + NADP+ + H2O (11% of the activity with cyclohexanone) [Kim 2008]; 1,4-cyclohexandione + NADPH + H+ + O2 -> ? + NADP+ + H2O (112% of the activity with cyclohexanone) [Kim 2008]; cyclohexanone + NADPH + H+ + O2 -> epsilon-caprolactone + NADP+ + H2O (an asymmetric Baeyer-Villiger biooxidation, overview) [Kim 2008]

Protein in Rhodococcus pyridinivorans: studied in [Brzostowicz 2003]
Natural substrates and products in Rhodococcus pyridinivorans: cyclohexanone + NADPH + O2 -> hexano-6-lactone + NADP+ + H2O [Brzostowicz 2003]
Substrates and products in Rhodococcus pyridinivorans: also oxidizes a large variety of cyclic and linear ketones [Brzostowicz 2003]
Cofactors in Rhodococcus pyridinivorans: flavin [Brzostowicz 2003]; NADPH [Brzostowicz 2003]
Specific activity in Rhodococcus pyridinivorans: 3.68 µmol/min/mg (with cyclohexanone as substrate, pH 7.5) [Brzostowicz 2003]
Cloning in Rhodococcus pyridinivorans: expressed as His-tag fusion protein in Escherichia coli [Brzostowicz 2003]
Purification in Rhodococcus pyridinivorans: recombinant enzyme using His-tag [Brzostowicz 2003]
Names used in Rhodococcus pyridinivorans: ChnB [Brzostowicz 2003]

Protein in Xanthobacter autotrophicus: studied in [Magor 1986]
Natural substrates and products in Xanthobacter autotrophicus: cyclohexanone + NADPH + O2 -> 1-oxa-2-oxocycloheptane + NADP+ + H2O (depending on inducing growth substrate) [Magor 1986]
Substrates and products in Xanthobacter autotrophicus: 2-hydroxycyclohexanone + NADPH + O2 -> 1-oxa-2-oxo-3-hydroxycycloheptane + NADP+ + H2O (no activity) [Magor 1986]; cyclohexanone + NADPH + O2 -> 6-hexanolide + NADP+ + H2O (product: product: epsilon-caprolactone i.e. 1-oxa-2-oxocycloheptane) [Magor 1986]
Cofactors in Xanthobacter autotrophicus: NADH (NADH or NADPH as electron donor) [Magor 1986]; NADPH (NADH or NADPH) [Magor 1986]
pH optimum in Xanthobacter autotrophicus: 7.2-7.7 [Magor 1986]

Protein in Pseudomonas sp.: studied in [Trower 1985b]
Substrates and products in Pseudomonas sp.: 1-phenyl-2-propanone + NADPH + O2 -> ? [Trower 1985b]; 2-phenyl-1-ethanal + NADPH + O2 -> ? [Trower 1985b]; no activity towards straight-chain alkanones [Trower 1985b]
Cofactors in Pseudomonas sp.: NADPH (absolutely specific for NADPH as electron donor) [Trower 1985b]
Localisation in Pseudomonas sp.: cytoplasm [Trower 1985b]
Temperature optimum in Pseudomonas sp.: 30 °C (assay at) [Trower 1985b]

Protein in Thermocrispum municipale DSM 44069: A0A1L1QK39 [Sole 2019, de Gonzalo 2018]
Substrates and products in Thermocrispum municipale DSM 44069: 3,3,5-trimethyl-cyclohexanone + NADPH + H+ + O2 -> trimethyl-epsilon-caprolactone + NADP+ + H2O [Sole 2019]; (ethylsulfanyl)benzene + NADPH + H+ + O2 -> (R)-ethyl phenyl sulfoxide + NADP+ + H2O [de Gonzalo 2018]; (propylsulfanyl)benzene + NADPH + H+ + O2 -> (R)-propyl phenyl sulfoxide + NADP+ + H2O [de Gonzalo 2018]; 2-(methylsulfanyl)naphthalene + NADPH + H+ + O2 -> 2-(methanesulfinyl)naphthalene + NADP+ + H2O [de Gonzalo 2018]; 2-chlorothioanisole + NADPH + H+ + O2 -> 1-(methanesulfinyl)-2-chlorobenzene + NADP+ + H2O [de Gonzalo 2018]; 4-methoxythioanisole + NADPH + H+ + O2 -> 1-(methanesulfinyl)-4-methoxybenzene + NADP+ + H2O [de Gonzalo 2018]

Protein in Pseudomonas aeruginosa PA 09501: studied in [Walsh 1983]
Substrates and products in Pseudomonas aeruginosa PA 09501: 2-methylcyclohexanone + NADPH + O2 -> 1-oxa-2-oxo-3-methylcycloheptane + NADP+ + H2O [Walsh 1983]; cyclobutanone + NADPH + O2 -> 1-oxa-2-oxo-cyclopentane + NADP+ + H2O [Walsh 1983]; cycloheptanone + NADPH + O2 -> 1-oxa-2-oxo-cyclooctane + NADP+ + H2O [Walsh 1983]; cyclooctanone + NADPH + O2 -> 1-oxa-2-oxo-cyclononane + NADP+ + H2O [Walsh 1983]; cyclopentanone + NADPH + O2 -> 1-oxa-2-oxo-cyclohexane + NADP+ + H2O [Walsh 1983]

Protein in Exophiala jeanselmei KUFI-6N: studied in [Hasegawa 2000]
Substrates and products in Exophiala jeanselmei KUFI-6N: cyclobutanone + NADPH + O2 -> 1-oxa-2-oxo-cyclopentane + NADP+ + H2O [Hasegawa 2000]; cycloheptanone + NADPH + O2 -> 1-oxa-2-oxo-cyclooctane + NADP+ + H2O [Hasegawa 2000]; cyclohexanone + NADPH + O2 -> 6-hexanolide + NADP+ + H2O (product: product: epsilon-caprolactone i.e. 1-oxa-2-oxocycloheptane) [Hasegawa 2000]; cyclooctanone + NADPH + O2 -> 1-oxa-2-oxo-cyclononane + NADP+ + H2O [Hasegawa 2000]; cyclopentanone + NADPH + O2 -> 1-oxa-2-oxo-cyclohexane + NADP+ + H2O [Hasegawa 2000]

Protein in Acinetobacter sp. NCIMB 9871: studied in [Mihovilovic 2006]; chnB (Q9R2F5) [Kohl 2018]
Natural substrates and products in Acinetobacter sp. NCIMB 9871: 4-hydroxy-cyclohexanone + NADPH + O2 -> 4-hydroxy-hexano-6-lactone + NADP+ + H2O [Mihovilovic 2006]; cyclohexanone + NADPH + O2 -> hexano-6-lactone + NADP+ + H2O [Mihovilovic 2006]
Substrates and products in Acinetobacter sp. NCIMB 9871: 4-hydroxy-cyclohexanone + NADPH + O2 -> 4-hydroxy-hexano-6-lactone + NADP+ + H2O (an enantioselective Baeyer-Villiger oxidation) [Mihovilovic 2006]; substrate specificity and enantioselectivity of wild-type and mutant enzymes, overview [Mihovilovic 2006]

References:
[Magor 1986] Magor, A.M.; Warburton, J.; Trower, M.K.; Griffin, M. Comparative study of the ability of three Xanthobacter species to metabolize cycloalkanes (1986), Appl. Environ. Microbiol., 52, 665-671.
[Trower 1985b] Trower, M.K.; Buckland, R.M.; Griffin, M. Characterization of a cyclohexane hydrolase and a cyclohexanone mono-oxygenase from a cyclohexane-degrading Xanthobacter sp. (1985), Biochem. Soc. Trans., 13, 463-464.
[Walsh 1983] Walsh, C.; Branchaud, B.; Fox, B.; Latham, J. Mechanistic studies on mercuric ion reductase and cyclohexanone oxygenase: pharmacologic and toxicologic aspects (1983), Colloq. Ges. Biol. Chem. Mosbach, 34, 140-148.
[Hasegawa 2000] Hasegawa, Y.; Nakai, Y.; Tokuyama, T.; Iwaki, H. Purification and characterization of cyclohexanone 1,2-monooxygenase from Exophiala jeanselmei strain KUFI-6N (2000), Biosci. Biotechnol. Biochem., 64, 2696-2698.
[Brzostowicz 2003] Brzostowicz, P.C.; Walters, D.M.; Thomas, S.M.; Nagarajan, V.; Rouviere, P.E. mRNA differential display in a microbial enrichment culture: simultaneous identification of three cyclohexanone monooxygenases from three species (2003), Appl. Environ. Microbiol., 69, 334-342.
[Zambianchi 2004] Zambianchi, F.; Raimondi, S.; Pasta, P.; Carrea, G.; Gaggero, N.; Woodley, J.M. Comparison of cyclohexanone monooxygenase as an isolated enzyme and whole cell biocatalyst for the enantioselective oxidation of 1,3-dithiane (2004), J. Mol. Catal. B, 31, 165-171.
[Colonna 2004] Colonna, S.; Pironti, V.; Carrea, G.; Pasta, P.; Zambianchi, F. Oxidation of secondary amines by molecular oxygen and cyclohexanone monooxygenase (2004), Tetrahedron, 60, 569-575.
[Colonna 2003] Colonna, S.; Pironti, V.; Pasta, P.; Zambianchi, F. Oxidation of amines catalyzed by cyclohexanone monooxygenase (2003), Tetrahedron Lett., 44, 869-871.
[Ottolina 2005] Ottolina, G.; de Gonzalo, G.; Carrea, G.; Danieli, B. Enzymatic Baeyer-Villiger oxidation of bicyclic diketones (2005), Adv. Synth. Catal., 347, 1035-1040.
[Kayser 2006] Kayser, M.M.; Clouthier, C.M. New bioorganic reagents: evolved cyclohexanone monooxygenase - why is it more selective? (2006), J. Org. Chem., 71, 8424-8430.
[Mihovilovic 2006] Mihovilovic, M.D.; Rudroff, F.; Winninger, A.; Schneider, T.; Schulz, F.; Reetz, M.T. Microbial Baeyer-Villiger oxidation: stereopreference and substrate acceptance of cyclohexanone monooxygenase mutants prepared by directed evolution (2006), Org. Lett., 8, 1221-1224.
[Lee 2007] Lee, W.H.; Park, J.B.; Park, K.; Kim, M.D.; Seo, J.H. Enhanced production of epsilon-caprolactone by overexpression of NADPH-regenerating glucose 6-phosphate dehydrogenase in recombinant Escherichia coli harboring cyclohexanone monooxygenase gene (2007), Appl. Microbiol. Biotechnol., 76, 329-338.
[Kim 2008] Kim, Y.; Jung, S.; Chung, Y.; Yu, C.; Rhee, I. Cloning and characterization of a cyclohexanone monooxygenase gene from Arthrobacter sp. L661 (2008), Biotechnol. Bioprocess Eng., 13, 40-47.
[Doo 2009] Doo, E.H.; Lee, W.H.; Seo, H.S.; Seo, J.H.; Park, J.B. Productivity of cyclohexanone oxidation of the recombinant Corynebacterium glutamicum expressing chnB of Acinetobacter calcoaceticus (2009), J. Biotechnol., 142, 164-169.
[Bucko 2011] Bucko, M.; Schenkmayerova, A.; Gemeiner, P.; Vikartovska, A.; Mihovilovic, M.D.; Lacik, I. Continuous testing system for Baeyer-Villiger biooxidation using recombinant Escherichia coli expressing cyclohexanone monooxygenase encapsulated in polyelectrolyte complex capsules (2011), Enzyme Microb. Technol., 49, 284-288.
[Alexander 2012] Alexander, A.; Biedermann, D.; Fink, M.; Mihovilovic, M.; Mattes, T. Enantioselective oxidation by a cyclohexanone monooxygenase from the xenobiotic-degrading Polaromonas sp. strain JS666 (2012), J. Mol. Catal. B, 78, 105-110.
[Romero 2016] Romero, E.; Castellanos, J.R.; Mattevi, A.; Fraaije, M.W. Characterization and crystal structure of a robust cyclohexanone monooxygenase (2016), Angew. Chem. Int. Ed. Engl., 55, 15852-15855 .
[Karande 2017] Karande, R.; Salamanca, D.; Schmid, A.; Buehler, K. Biocatalytic conversion of cycloalkanes to lactones using an in-vivo cascade in Pseudomonas taiwanensis VLB120 (2017), Biotechnol. Bioeng., 115, 312-320 .
[Kohl 2018] Kohl, A.; Srinivasamurthy, V.; Boettcher, D.; Kabisch, J.; Bornscheuer, U.T. Co-expression of an alcohol dehydrogenase and a cyclohexanone monooxygenase for cascade reactions facilitates the regeneration of the NADPH cofactor (2018), Enzyme Microb. Technol., 108, 53-58 .
[Sole 2019] Sole, J.; Brummund, J.; Caminal, G.; Schuerman, M.; Alvaro, G.; Guillen, M. Trimethyl-epsilon-caprolactone synthesis with a novel immobilized glucose dehydrogenase and an immobilized thermostable cyclohexanone monooxygenase (2019), Appl. Catal. B, 585, 117187 .
[Bretschneider 2021] Bretschneider, L.; Heuschkel, I.; Ahmed, A.; Buehler, K.; Karande, R.; Buehler, B. Characterization of different biocatalyst formats for BVMO-catalyzed cyclohexanone oxidation (2021), Biotechnol. Bioeng., 118, 2719-2733 .
[de Gonzalo 2018] de Gonzalo, G.; Franconetti, A. Enantioselective sulfoxidations employing the thermostable cyclohexanone monooxygenase from Thermocrispum municipale (2018), Enzyme Microb. Technol., 113, 24-28 .